Text mining of the figure suggests these Homo sapiens genes: MAVS, FSCN1, TBK1, RNASEL, GSN, IRF3, IRF7, RAC1, NOD2
Text mining of the figure suggests these Mus musculus genes: Mavs, Fscn1, Tbk1, Rnasel, Gsn, Irf3, Irf7, ba, Rac1, Nod2

Caption: Schematic representation of actin regulatory proteins and their interactions with components of innate immunity. Under homeostatic conditions multiple innate immune sensors are directly or indirectly linked to the actin cytoskeleton. Deregulation of actin cytoskeleton occurring during tumor progression or following viral infections leads to the activation of RLR signaling activation. (a) Focal adhesions kinase (FAK) associates with the actin cytoskeleton in resting cells, but, upon actin reorganization due to virus entry, FAK relocalizes to the mitochondria where it interacts with MAVS, acting as a scaffold between immune signaling and actin cytoskeleton at the mitochondrial membrane. (b) The antiviral sensor RIG-I directly binds F-actin by the N-terminal caspase activation and recruitment domains (CARDs) in resting cells and rearrangements of the actin cytoskeleton lead to its rapid relocalization to the mitochondria, where it interacts with MAVS. (c) Zyxin partially co-localizes with MAVS at mitochondria, where it sustains and stabilizes physical interactions between RLRs and MAVS by its N-terminal domain. (d) Fascin 1 (FSCN1) constitutively binds IKKε, restraining RIG-I signaling pathway. Upon actin reorganization, IKKε is released and associates with TBK1 which in turn phosphorylates IRF3. (e) In uninfected cells, Filamin A sequesters a pool of inactive RNase L in the cytoskeleton preventing viral entry by maintaining a barrier. Viral infection alters actin cytoskeleton and activates RNase L, which cleaves single-stranded viral and host RNAs, leading to the activation of the antiviral response by RIG-I and MDA5. (f) PKR binds gelsolin (GSN) under homeostatic conditions and in turn sequesters it in an inactive conformation, reducing its association with actin. Upon virus entry, PKR is activated by double stranded viral RNA, releases GSN, which can promote actin depolymerization, and activates RLRs signaling. (g) NOD2 binds RAC-1 and co-localizes with F-actin in membrane ruffles. Upon actin cytoskeleton rearrangements such as membrane ruffles disruption, NOD2 is released and can interact with RIP2 leading to NF-kB activation and IL-8 production. The activation of RLR signaling culminates with the production of type I IFNs and inflammatory cytokines.
Paper: Actin Cytoskeleton Dynamics and Type I IFN-Mediated Immune Response: A Dangerous Liaison in Cancer?. Paola Trono, et al. Biology (Basel). 2021 Sep;10(9):913. PMC8469949, F2
Pathway figure: Actin Cytoskeleton Dynamics and Type I IFN-Mediated Immune Response: A Dangerous Liaison in Cancer?
